Organism: Mus musculus

Receptors in cell-cell communication lists:
Ccr2 (C-C chemokine receptor type 2): listed by ConnectomeDB2025, LIANA mouse consensus; PMID 28698550

Ligand: Msmp
Protein name: Prostate-associated microseminoprotein